TOMM22 (translocase of outer mitochondrial membrane 22 homolog (yeast))
Signalling relations curated in SPIKE. Organism: Homo sapiens.

- Interacts with: TOMM40 (Y2H) [PMID 17145710]; PTP4A3 (Y2H) [PMID 17145710]; PHLDA3 (Y2H) [PMID 17145710]; TOMM20 (IP) [PMID 16189514]; TOMM7 (Y2H) [PMID 12198123, 17145710]